Lama5 (MGI:MGI:105382)
Organism: Mus musculus
Type: Gene Ontology causal activity model

Annotated activities:
- Lama5 has integrin binding [direct assay: PMID 11741585]
- Lama5 acts causally upstream of or within branching involved in ureteric bud morphogenesis [mutant phenotype: PMID 14568553]
- Lama5 acts causally upstream of or within lung development (results in development of lung) [mutant phenotype: PMID 12051813]
- Lama5 acts causally upstream of or within protein localization to plasma membrane [mutant phenotype: PMID 11507772]
- Lama5 acts causally upstream of or within animal organ morphogenesis [mutant phenotype: PMID 12743034]
- Lama5 acts causally upstream of or within neural crest cell migration (occurs in embryo; results in movement of migratory cranial neural crest cell) [mutant phenotype: PMID 16316641]
- Lama5 acts causally upstream of or within muscle organ development (results in development of midgut) [mutant phenotype: PMID 12921739]
- Lama5 acts causally upstream of or within neural crest cell migration (occurs in embryo; results in movement of migratory trunk neural crest cell) [mutant phenotype: PMID 16316641]
- Lama5 acts causally upstream of or within branching involved in salivary gland morphogenesis [mutant phenotype: PMID 14568553]
- Lama5 acts causally upstream of or within kidney development [mutant phenotype: PMID 27002738]
- Lama5 acts causally upstream of or within morphogenesis of a polarized epithelium [mutant phenotype: PMID 16365040]
- Lama5 acts causally upstream of or within cilium assembly (occurs in mesenchymal stem cell; occurs in skin) [mutant phenotype: PMID 16365040]
- Lama5 acts causally upstream of or within morphogenesis of embryonic epithelium [mutant phenotype: PMID 16365040]
- Lama5 acts causally upstream of or within odontogenesis of dentin-containing tooth [mutant phenotype: PMID 16365040]
- Lama5 acts causally upstream of or within regulation of cell population proliferation (occurs in lower jaw molar epithelium) [mutant phenotype: PMID 16365040]
- Lama5 acts causally upstream of or within branching morphogenesis of an epithelial tube [mutant phenotype: PMID 14568553]
- Lama5 acts causally upstream of or within hair follicle development (results in development of skin) [mutant phenotype: PMID 18676816]
- Lama5 has protein binding; input Lamb1 [physical interaction: PMID 12743034]
- Lama5 has protein binding; input Lamc1 [physical interaction: PMID 12743034]
Other statements:
- Lama5 (located in basement membrane (part of arteriole)) [direct assay: PMID 9396756]
- Lama5 (located in basement membrane (part of capillary)) [direct assay: PMID 15895400]
- Lama5 (located in basement membrane (part of capillary)) [direct assay: PMID 9396756]
- Lama5 (located in basement membrane (part of cardiovascular system; part of endothelial cell)) [direct assay: PMID 9299121]
- Lama5 (located in basement membrane (part of decidua)) [direct assay: PMID 15895400]
- Lama5 (located in basement membrane (part of endothelial cell; part of metanephros)) [direct assay: PMID 9299121]
- Lama5 (located in basement membrane (part of endothelial cell; part of ureter)) [direct assay: PMID 9299121]
- Lama5 (located in basement membrane (part of epithelial cell)) [direct assay: PMID 11507772]
- Lama5 (located in basement membrane (part of epithelial cell; part of cardiovascular system)) [direct assay: PMID 9299121]
- Lama5 (located in basement membrane (part of epithelial cell; part of metanephros)) [direct assay: PMID 9299121]
- Lama5 (located in basement membrane (part of epithelial cell; part of ureter)) [direct assay: PMID 9299121]
- Lama5 (located in basement membrane (part of glomerular tuft)) [direct assay: PMID 16886065]
- Lama5 (located in basement membrane (part of head of caudate nucleus)) [direct assay: PMID 18757743]
- Lama5 (located in basement membrane (part of lymphatic vessel)) [direct assay: PMID 22665518]
- Lama5 (located in basement membrane (part of venule)) [direct assay: PMID 9396756]
- Lama5 (located in basement membrane) [direct assay: PMID 8707838]
- Lama5 (located in extracellular matrix (part of somite 08 dermomyotome)) [direct assay: PMID 16554364]
- Lama5 (located in extracellular matrix (part of somite 09 dermomyotome)) [direct assay: PMID 16554364]
- Lama5 (located in extracellular matrix (part of somite 10 dermomyotome)) [direct assay: PMID 16554364]
- Lama5 (located in extracellular matrix (part of somite 11 dermomyotome)) [direct assay: PMID 16554364]
- Lama5 (located in extracellular matrix (part of somite 12 dermomyotome)) [direct assay: PMID 16554364]
- Lama5 (part of laminin-511 trimer) [physical interaction: PMID 9299121]